Pathway figure: Crosstalk between lncRNAs and Wnt/Beta-catenin signaling pathways in lung cancers: From cancer progression to therapeutic response
Paper: Crosstalk between lncRNAs and Wnt/β-catenin signaling pathways in lung cancers: From cancer progression to therapeutic response. Ting Wu, et al. Noncoding RNA Res. 2024 Sep;9(3). PMC10987302, F1
Text mining of the figure suggests these Homo sapiens genes: DANCR, HMGB1, AXIN2, WNT2B, CTNNB1, DSP, JPX, SOX4, PCAT6, SNHG20

Caption: LncRNAs related to the Wnt/β-catenin pathway in lung cancer
